varespladib
Daboia russelii, Comparative Toxicogenomics Database, MeSH C117948

Effects on cell and tissue processes:
- varespladib results in decreased phospholipase A2 activity (PMID 27571102)
